Possible Homo sapiens genes, matched automatically to the figure's text: HDGF, LMNA, TOP1, ALDOA, ACTN4, HAMP, DDX5, RANBP1, EIF4A1, USP14, DDB1, PLEC, RPS27, UBA1, ABCE1, MYB, DDX21, BAZ1B, KMT2C, VIM, ANXA2, CAP1

Caption: The network contains 54 common proteins which had altered levels of carbamylation, acetylation, and phosphorylation by the LPS treatment. The bar graph shows the direction of regulation (p < 0.05) of the three modifications after LPS treatment. The network was enriched in proteins of the innate immune system, cytokine signaling pathway in immune system, and protein post-translation modification pathway using Reactome and they are highlighted the color of pink, blue, green, respectively. The line colors represent if the interactions were experimental determined (pink) and curated in databases (purple)
Paper: Analysis of a macrophage carbamylated proteome reveals a function in post-translational modification crosstalk. Youngki You, et al. Res Sq. 2023 Jun 16;NA(NA). PMC10312928, F5
Pathway figure: Protein-protein interaction network and functional enrichment analysis of proteins with acetylation, carbamylation and phosphorylation sites regulated by bacterial lipopolysaccharide
